Pathway: Antibiotic biosynthesis
Organism: Bacillus cereus

Class: Antibiotic biosynthesis

Member: Zwittermicin A synthase ZmaJ, gene zmaJ, UniProt Q7BQ71, EC 6.2.1.72
  holo-[peptidyl-carrier protein] + L-serine + ATP => L-seryl-[peptidyl-carrier protein] + AMP + diphosphate [RHEA:61704] PMID:16983083
  Function: Involved in the biosynthesis of the linear aminopolyol antibiotic zwittermicin A (ZmA) (PubMed:14711631). Specifically adenylates L-serine and loads it onto the holo form of ZmaH via a thioester linkage to the phosphopanthetheine moiety (PubMed:16983083).
  Evidence for the pathway: experimental (PMID:14711631)
